6 beta-hydroxynaltrexone
Sus scrofa, Comparative Toxicogenomics Database, MeSH C010410

Effects on cell and tissue processes:
- [deoxynivalenol affects regulation of cellular metabolic process] which results in decreased abundance of 6 beta-hydroxynaltrexone, in Intestinal Mucosa, Cell Line (PMID 35307453)
